Category: Sterile alpha motif domain containing
Organism: Homo sapiens
Source: HGNC, mainclass

Members (88):
- ANKS1A, ANKS1B, ANKS3, ANKS4B, ANKS6, ARAP1, ARAP2, ARAP3, ASZ1, BFAR, BICC1, CASKIN1, CASKIN2, CNKSR1, CNKSR2, CNKSR3, DDHD2, DGKD, DGKH, EPHA1, EPHA10, EPHA2, EPHA3, EPHA4, EPHA5, EPHA6, EPHA7, EPHA8, EPHB1, EPHB2, EPHB3, EPHB4, EPHB6, INPPL1, KAZN, KIF24, L3MBTL1, L3MBTL3, L3MBTL4, LRSAM1, PHC1, PHC2, PHC3, PPFIA1, PPFIA2, PPFIA3, PPFIA4, PPFIBP1, PPFIBP2, PPP1R9A
- SAMD1, SAMD10, SAMD11, SAMD12, SAMD13, SAMD14, SAMD15, SAMD3, SAMD4A, SAMD4B, SAMD5, SAMD7, SAMD8, SAMD9, SAMD9L, SAMHD1, SAMSN1, SARM1, SASH1, SASH3, SCMH1, SCML1, SCML2, SCML4, SEC23IP, SFMBT1, SFMBT2, SGMS1, SHANK1, SHANK2, SHANK3, STIM1, STIM2, TNKS, TNKS2, USH1G, WDSUB1, ZCCHC14